MNXR112021: R08476

Reaction: Skimmianine (MNXM12944) = Dictamnine (MNXM7298)
Not balanced or not checked.

The same reaction in each source database:
- KEGG R08476: Dictamnine <=> Skimmianine
- ModelSEED rxn12121 (R08476): Dictamnine = Skimmianine
